A KEGG ortholog group

Pathways
  Aldosterone synthesis and secretion (map04925)

Diseases
  Birk Barel mental retardation syndrome (BBMRS) (H00709)

Functional classification
  KEGG Orthology (KO) > Brite Hierarchies > Protein families: signaling and cellular processes > Ion channels
  Ion channels > Voltage-gated cation channels > Potassium channel, two-pore domain (K2P)

The ortholog described above: potassium channel subfamily K member 9
KEGG ortholog K04919
Symbol: KCNK9, K2P9.1

Genes in model organisms
  Homo sapiens (human): KCNK9
  Mus musculus (house mouse): Kcnk9
  Drosophila melanogaster (fruit fly): Task7, Task6
  Caenorhabditis elegans (nematode): twk-20, sup-9
  Rattus norvegicus (rat): Kcnk9
  Danio rerio (zebrafish): kcnk9

Cross-references
  GO: 0022841
  TC: 1.A.1.9.7 1.A.1.9.11

References
  Vega-Saenz de Miera E et al. KT3.2 and KT3.3, two novel human two-pore K(+) channels closely related to TASK-1. J Neurophysiol 86:130-42 (2001) doi:10.1152/jn.2001.86.1.130
